ADP-D-ribose 1''-phosphate (cpd40043) in ModelSEED biochemistry

formula C15H20N5O17P3, charge -4; SMILES Nc1ncnc2c1ncn2[C@@H]1O[C@H](COP(=O)([O-])OP(=O)([O-])OC[C@H]2O[C@H](OP(=O)([O-])[O-])[C@H](O)[C@@H]2O)[C@@H](O)[C@H]1O; InChIKey CUNFRFHBHMFVPH-KEOHHSTQSA-J

Synonyms: ADP-alpha-D-ribose 1''-phosphate; adenosine 5'-[3-(1-O-phosphonato-alpha-D-ribofuranos-5-O-yl) diphosphate]

ChEBI 58753

Formed in:
- NAD + Phosphate <=> H+ + Nicotinamide + ADP-D-ribose 1''-phosphate (rxn49370)
Consumed in:
- H2O + ADP-D-ribose 1''-phosphate => Phosphate + ADPribose (rxn49664)